MNXR204555: reaction in the MetaNetX namespace

Reaction: Dextran 40, 1,6-alpha-D-Glucan [side 1] = Dextran 40, 1,6-alpha-D-Glucan [side 2]
Mass and charge balanced. Transport between compartments.
Compounds:
- Dextran 40, 1,6-alpha-D-Glucan (MNXM1563946; vmhM:dextran40), C12H20O10*2, charge 0, SMILES [*]OC[C@H]1O[C@H](OC[C@H]2OC([*])[C@H](O)[C@@H](O)[C@@H]2O)[C@H](O)[C@@H](O)[C@@H]1O

The same reaction in each source database:
- VMH DEXTRAN40tex: Dextran 40, 1,6-alpha-D-Glucan [extracellular] => Dextran 40, 1,6-alpha-D-Glucan [periplasm]
